# 5-methylthioribose kinase
KEGG ortholog K00899
Symbol: mtnK
EC: 2.7.1.100

[Reactions catalysed]
- ATP + 5-Methylthio-D-ribose <=> ADP + S-Methyl-5-thio-D-ribose 1-phosphate (R04143)

[Pathways]
- Cysteine and methionine metabolism (map00270)
- Metabolic pathways (map01100)

[Modules]
- Methionine salvage pathway (M00034)

[Functional classification]
- Enzymes > 2. Transferases > 2.7  Transferring phosphorus-containing groups > 2.7.1  Phosphotransferases with an alcohol group as acceptor > 2.7.1.100  S-methyl-5-thioribose kinase

[Genes in model organisms]
- Arabidopsis thaliana (thale cress): MTK
- Bacillus subtilis subsp. subtilis 168: mtnK
- Oryza sativa japonica (Japanese rice): 107276080, MTK1

[Cross-references]
- GO: 0046522

[References]
- Sekowska A et al. MtnK, methylthioribose kinase, is a starvation-induced protein in Bacillus subtilis. BMC Microbiol 1:15 (2001) doi:10.1186/1471-2180-1-15
